kainate(in) + ATP + H2O = kainate(out) + ADP + phosphate + H(+)
Rhea reaction RHEA:66760

Left side:
- kainate [kainate(1−)] (inside): CHEBI:156548; formula C10H14NO4, charge -1; SMILES C=C(C)[C@H]1C[NH2+][C@H](C(=O)[O-])[C@H]1CC(=O)[O-]
- ATP [ATP(4−)]: CHEBI:30616; formula C10H12N5O13P3, charge -4; SMILES Nc1ncnc2c1ncn2[C@@H]1O[C@H](COP(=O)([O-])OP(=O)([O-])OP(=O)([O-])[O-])[C@@H](O)[C@H]1O
- H2O [water]: CHEBI:15377; formula H2O, charge 0; SMILES O
Right side:
- kainate [kainate(1−)] (outside): CHEBI:156548; formula C10H14NO4, charge -1; SMILES C=C(C)[C@H]1C[NH2+][C@H](C(=O)[O-])[C@H]1CC(=O)[O-]
- ADP [ADP(3−)]: CHEBI:456216; formula C10H12N5O10P2, charge -3; SMILES Nc1ncnc2c1ncn2[C@@H]1O[C@H](COP(=O)([O-])OP(=O)([O-])[O-])[C@@H](O)[C@H]1O
- phosphate [hydrogenphosphate]: CHEBI:43474; formula HO4P, charge -2; SMILES O=P([O-])([O-])O
- H(+) [hydron]: CHEBI:15378; formula H, charge 1; SMILES [H+]
Reaction SMILES (left to right): C=C(C)[C@H]1C[NH2+][C@H](C(=O)[O-])[C@H]1CC(=O)[O-].NC1=NC=NC2=C1N=CN2[C@@H]1O[C@H](COP(=O)([O-])OP(=O)([O-])OP(=O)([O-])[O-])[C@@H](O)[C@H]1O.[H]O[H]>>C=C(C)[C@H]1C[NH2+][C@H](C(=O)[O-])[C@H]1CC(=O)[O-].NC1=NC=NC2=C1N=CN2[C@@H]1O[C@H](COP(=O)([O-])OP(=O)([O-])[O-])[C@@H](O)[C@H]1O.O=P([O-])([O-])O.[H+]
Status: approved, transport across a membrane, chemically balanced.

Enzymes curated in Swiss-Prot (3 proteins, 3 organisms):
- Homo sapiens (Human): ABCC5, ATP-binding cassette sub-family C member 5 (O15440; physiological direction left-to-right; experimental; PMID:26515061)
- Mus musculus (Mouse): Abcc5, ATP-binding cassette sub-family C member 5 (Q9R1X5; by similarity)
- Rattus norvegicus (Rat): Abcc5, ATP-binding cassette sub-family C member 5 (Q9QYM0; by similarity)

Literature: PMID:26515061
